Core1 (cpd37158) in ModelSEED biochemistry

formula C17H28N2O12R3, charge 1; SMILES *[NH2+][C@H](C(*)=O)C(*)O[C@H]1O[C@H](CO)[C@H](O)[C@H](O[C@@H]2O[C@H](CO)[C@H](O)[C@H](O)[C@H]2O)[C@H]1NC(C)=O

Synonyms: beta-D-galactosyl-(1->3)-N-acetyl-alpha-D-galactosaminyl-L-seryl/L-threonyl-[protein]; beta-D-galactosyl-1,3-N-acetyl-D-galactosaminyl-R; beta-D-galactosyl-1,3-N-acetyl-alpha-D-galactosaminyl-R; core 1; glycoprotein D-galactosyl-1,3-N-acetyl-alpha-D-galactosamine

MetaCyc Core1

Formed in:
- D-Gal-NAc--Glycoproteins + UDP-D-galactopyranose <=> UDP + H+ + Core1 (rxn44958)
Consumed in:
- UDP-N-acetylglucosamine + Core1 <=> UDP + H+ + Core2 (rxn40802, EC 2.4.1.102)
- H2O + Core1 <=> beta-D-Galactopyranosyl-(1->3)-N-acetyl-D-galactosamine + Glycoprotein-L-serine-or-L-threonine (rxn41292, EC 3.2.1.97)
- CMP-N-acetylneuraminate + Core1 <=> CMP + H+ + alpha-N-Acetylneuraminyl-2,3-beta-D-galactosyl-1,3-N-acetyl-alpha-D- galactosaminyl-R (rxn45579)
- H2O + Core1 <=> beta-D-Galactopyranosyl-(1->3)-N-acetyl-D-galactosamine + Protein-L-serine-or-L-threonine (rxn57262)